Lipoprotein biosynthesis (diacylglyceryl transfer) in Staphylococcus aureus (strain COL)

Class: Protein modification

Member: Phosphatidylglycerol--prolipoprotein diacylglyceryl transferase, gene lgt (SACOL0826), UniProt Q5HHQ7, EC 2.5.1.145
  L-cysteinyl-[prolipoprotein] + a 1,2-diacyl-sn-glycero-3-phospho-(1'-sn-glycerol) = an S-1,2-diacyl-sn-glyceryl-L-cysteinyl-[prolipoprotein] + sn-glycerol 1-phosphate + H(+) [RHEA:56712]
  Location: Cell membrane; Multi-pass membrane protein
  Evidence for the pathway: by sequence model
